Caption: A proposed mechanism for the effects of AA on cardiac hypertrophy and fibrosis.
Paper: Asiatic Acid Protects against Cardiac Hypertrophy through Activating AMPKα Signalling Pathway. Zhen-Guo Ma, et al. Int J Biol Sci. 2016;12(7):861-871. PMC4910604, F9
Pathway figure: A proposed mechanism for the effects of AA on cardiac hypertrophy and fibrosis
